Reaction: malonyl-CoA + Monodemalonylsalvianin = Salvianin + CoA
Mass and charge balanced.
Compounds:
- malonyl-CoA (MNXM1106093; chebi:57384), C24H33N7O19P3S, charge -5, SMILES CC(C)(COP(=O)([O-])OP(=O)([O-])OC[C@H]1O[C@@H](N2C=NC3=C2N=CN=C3N)[C@H](O)[C@@H]1OP(=O)([O-])[O-])[C@@H](O)C(=O)NCCC(=O)NCCSC(=O)CC(=O)[O-]
- Monodemalonylsalvianin (MNXM1371540; seedM:cpd09272), C39H37O21, charge -1, SMILES O=C1C=C2OC(C3=CC=C(O)C=C3)=C(O[C@@H]3O[C@H](COC(=O)/C=C/C4=CC=C(O)C(O)=C4)[C@@H](O)[C@H](O)[C@H]3O)C=C2C(O[C@@H]2O[C@H](COC(=O)CC(=O)[O-])[C@@H](O)[C@H](O)[C@H]2O)=C1
- Salvianin (MNXM1372545; seedM:cpd09278), C42H38O24, charge -2, SMILES O=C1C=C2OC(C3=CC=C(O)C=C3)=C(O[C@@H]3O[C@H](COC(=O)/C=C/C4=CC=C(O)C(O)=C4)[C@@H](O)[C@H](O)[C@H]3O)C=C2C(O[C@@H]2O[C@H](COC(=O)CC(=O)[O-])[C@@H](OC(=O)CC(=O)[O-])[C@H](O)[C@H]2O)=C1
- CoA (MNXM727276; chebi:57287), C21H32N7O16P3S, charge -4, SMILES CC(C)(COP(=O)([O-])OP(=O)([O-])OC[C@H]1O[C@@H](N2C=NC3=C2N=CN=C3N)[C@H](O)[C@@H]1OP(=O)([O-])[O-])[C@@H](O)C(=O)NCCC(=O)NCCS

The same reaction in each source database:
- ModelSEED: Malonyl-CoA + Monodemalonylsalvianin = CoA + Salvianin

Names: R06800; malonyl-CoA:4'''-demalonylsalvianin 4'''-O-malonyltransferase; pelargonidin 3-O-(6-caffeoylglucoside) 5-O-(6-O-malonylglucoside) 4'''-malonyltransferase
EC numbers: 2.3.1.-; 2.3.1.214 (pelargonidin 3-O-(6-caffeoylglucoside) 5-O-(6-O-malonylglucoside) 4'''-malonyltransferase)
Source identifiers: ModelSEED rxn04615
MetaNetX MNXR195980
